Reaction: alpha-maltotriose (MNXM1104527) [side 1] + H(+) (MNXM1) [side 1] + ADP (MNXM40333) [side 1] + phosphate (MNXM9) [side 1] = alpha-maltotriose (MNXM1104527) [side 2] + ATP (MNXM3) [side 1] + H2O (WATER) [side 1]
Mass and charge balanced. Transport between compartments.
Compounds:
- alpha-maltotriose (MNXM1104527; chebi:27931), C18H32O16, charge 0, SMILES OC[C@H]1O[C@H](O[C@H]2[C@H](O)[C@@H](O)[C@@H](O[C@H]3[C@H](O)[C@@H](O)[C@@H](O)O[C@@H]3CO)O[C@@H]2CO)[C@H](O)[C@@H](O)[C@@H]1O
- H(+) (MNXM1; mnx:PROTON), H, charge 1, SMILES [H+]
- ADP (MNXM40333; chebi:456216), C10H12N5O10P2, charge -3, SMILES NC1=NC=NC2=C1N=CN2[C@@H]1O[C@H](COP(=O)([O-])OP(=O)([O-])[O-])[C@@H](O)[C@H]1O
- phosphate (MNXM9; chebi:43474), HO4P, charge -2, SMILES [H]OP(=O)([O-])[O-]
- ATP (MNXM3; chebi:30616), C10H12N5O13P3, charge -4, SMILES NC1=NC=NC2=C1N=CN2[C@@H]1O[C@H](COP(=O)([O-])OP(=O)([O-])OP(=O)([O-])[O-])[C@@H](O)[C@H]1O
- H2O (WATER; mnx:WATER), H2O, charge 0, SMILES [H]O[H]

The same reaction in each source database:
- BiGG: ADP C10H12N5O10P2 [cytosol] + H+ [cytosol] + Maltotriose C18H32O16 [cytosol] + Phosphate [cytosol] = ATP C10H12N5O13P3 [cytosol] + H2O H2O [cytosol] + Maltotriose C18H32O16 [extracellular]
- BiGG: ADP C10H12N5O10P2 [cytosol] + H+ [cytosol] + Maltotriose C18H32O16 [cytosol] + Phosphate [cytosol] = ATP C10H12N5O13P3 [cytosol] + H2O H2O [cytosol] + Maltotriose C18H32O16 [periplasm]
- MetaCyc: maltotriose [outside] + ATP [inside] + H2O [inside] => ADP [inside] + phosphate [inside] + maltotriose [inside] + H+ [inside]
- ModelSEED: H2O [inside] + ATP [inside] + Amylotriose [outside] = ADP [inside] + Phosphate [inside] + H+ [inside] + Amylotriose [inside]
- VMH: Water [cytosol] + ATP [cytosol] + maltotriose [extracellular] => h [cytosol] + ADP [cytosol] + hydrogenphosphate [cytosol] + maltotriose [cytosol]
- VMH: Water [cytosol] + ATP [cytosol] + maltotriose [periplasm] => h [cytosol] + ADP [cytosol] + hydrogenphosphate [cytosol] + maltotriose [cytosol]

Names: Maltotriose transport via ABC system; Maltotriose transport via ABC system (periplasm); ATP phosphohydrolase (disaccharide-importing); 3.6.3.18-RXN.ce.metaexp.MALTOTRIOSE_MALTOTRIOSE; TRANS-RXN0-503.cp; oligosaccharide-transporting ATPase; ABC-type maltose transporter
EC numbers: 3.6.3; 3.6.3.18 (Transferred entry: 7.5.2.2); 7.5.2.1 (ABC-type maltose transporter)
Source identifiers: BiGG MALTTRabc, BiGG MALTTRabcpp, MetaCyc TRANS-RXN0-503, ModelSEED rxn05608, ModelSEED rxn08875, VMH MALTTRabc, VMH MALTTRabcpp
MetaNetX MNXR188349
